mecobalamin
Rattus norvegicus, Comparative Toxicogenomics Database, MeSH C019476

Interactions in context:
- mecobalamin inhibits the reaction [[sodium arsenite results in increased abundance of Arsenic] which results in increased expression of CAPN1 protein] (PMID 33739591)
- mecobalamin inhibits the reaction [[sodium arsenite results in increased abundance of Arsenic] which results in increased expression of IFNG protein] (PMID 33739591)
- mecobalamin inhibits the reaction [Thioacetamide results in decreased expression of MBP mRNA] (PMID 38511258)
- mecobalamin inhibits the reaction [Thioacetamide results in decreased expression of MBP protein] (PMID 38511258)
- mecobalamin inhibits the reaction [[sodium arsenite results in increased abundance of Arsenic] which results in increased activity of MMP2 protein] (PMID 33739591)

Effects on cell and tissue processes:
- mecobalamin inhibits the reaction [[sodium arsenite results in increased abundance of Arsenic] which results in decreased behavioral response to pain], in Foot (PMID 33739591)
- mecobalamin inhibits the reaction [Thioacetamide results in decreased central nervous system myelination], in CA1 Region, Hippocampal (PMID 38511258)
- mecobalamin inhibits the reaction [Thioacetamide results in decreased central nervous system myelination], in CA3 Region, Hippocampal (PMID 38511258)
- mecobalamin inhibits the reaction [[Thioacetamide results in decreased central nervous system myelination] which affects myelin sheath], in CA3 Region, Hippocampal, Neurons (PMID 38511258)
- mecobalamin inhibits the reaction [[Thioacetamide results in decreased central nervous system myelination] which affects myelin sheath], in CA1 Region, Hippocampal, Neurons (PMID 38511258)
- mecobalamin inhibits the reaction [[Thioacetamide results in decreased central nervous system myelination] which results in decreased expression of MBP protein], in CA1 Region, Hippocampal (PMID 38511258)
- mecobalamin inhibits the reaction [[Thioacetamide results in decreased central nervous system myelination] which results in decreased expression of MBP protein], in CA3 Region, Hippocampal (PMID 38511258)
- mecobalamin inhibits the reaction [[sodium arsenite results in increased abundance of Arsenic] which results in decreased detection of mechanical stimulus involved in sensory perception of pain], in Foot (PMID 33739591)
- mecobalamin inhibits the reaction [[sodium arsenite results in increased abundance of Arsenic] which affects establishment of blood-nerve barrier], in Sciatic Nerve (PMID 33739591)
- mecobalamin inhibits the reaction [[Thioacetamide affects homocysteine metabolic process] which results in increased abundance of Homocysteine], in Serum (PMID 38511258)
- mecobalamin inhibits the reaction [[Thioacetamide affects homocysteine metabolic process] which results in increased abundance of Homocysteine], in Hippocampus (PMID 38511258)
- mecobalamin inhibits the reaction [Thioacetamide affects memory] (PMID 38511258)
- mecobalamin inhibits the reaction [Thioacetamide affects myelin sheath], in CA3 Region, Hippocampal, Neurons (PMID 38511258)
- mecobalamin inhibits the reaction [Thioacetamide affects myelin sheath], in CA1 Region, Hippocampal, Neurons (PMID 38511258)
- mecobalamin inhibits the reaction [[Thioacetamide results in increased reactive oxygen species metabolic process] which results in increased abundance of Reactive Oxygen Species], in Hippocampus (PMID 38511258)
